Relations of Homo sapiens PSMB5 in Comparative Toxicogenomics Database, through Pathway Commons
Gene-to-gene relations here were derived automatically, often by joining two papers through a shared chemical. They need not mean that one gene acts on the other.

PSMB5 changes the state of APP [PMID 16162502].
PSMB5 controls expression of GPX1 [PMID 32301004]; SOD1 [PMID 32301004].
PSMB5 has its expression controlled by DCD; EGF.
PSMB5 has its state changed by AGL [PMID 24700805, 24802182]; AHR [PMID 8738555, 24802182]; AQP7 [PMID 11972053, 32406909]; AQP9 [PMID 11972053, 19341753, 32406909]; AS3MT [PMID 28537708, 32406909]; CTSL [PMID 23968587, 32406909]; DEK [PMID 24802182, 28558019]; ESR1 [PMID 24802182, 31520823]; FAM66C [PMID 24802182, 34418280]; FGF21 [PMID 15902306, 24802182]; G3BP1 [PMID 24802182, 35945655]; GSTO1 [PMID 16930657, 32406909]; HNF1B [PMID 24802182, 32623698]; IGF1 [PMID 24802182, 29330302]; INS [PMID 3511099, 7956951, 8725009, 8895337, 9589670, 11162573 and 20 more]; KCND2 [PMID 24802182, 34418280]; LPL [PMID 20628023, 24802182]; MIR23B [PMID 24802182, 34418280]; NAT2 [PMID 24802182]; NR0B2 [PMID 22062806, 24802182]; NR1I2 [PMID 24204015, 24802182, 26616219]; NUPR1 [PMID 16822955, 24802182]; PKM [PMID 22574221, 24802182]; PNP [PMID 12928150, 19248796, 32406909]; PON2 [PMID 16185677, 24802182].
PSMB5 has its state changed by PPARA [PMID 20404010, 24802182]; PPARG [PMID 24802182, 32623698]; RBP4 [PMID 24802182, 31228551]; RETN [PMID 14671216, 24802182]; RNASEL [PMID 24651439, 24802182]; SGK2 [PMID 24204015, 24802182]; SLC2A1 [PMID 21265952, 23615963, 24802182]; SLC5A1 [PMID 23927891, 24802182]; SLCO1B1 [PMID 16479312, 32406909]; TNF [PMID 7956951, 20943792, 24802182]; YWHAZ [PMID 24802182, 35945655].
PSMB5 is affected by Bisphenol B [PMID 34186270]; Cuprizon [PMID 34122009]; Eicosapentaenoic Acid [PMID 15451026]; Glucose [PMID 24802182]; Lactic Acid [PMID 30851411]; N-benzyloxycarbonyl-L-leucyl-L-leucyl-L-leucinal [PMID 15525353, 31806706, 32301004]; Resveratrol [PMID 23557933, 24627483, 25505154]; Tanshinone I [PMID 15849732]; Vitamin E [PMID 19244175]; aristolochic acid A [PMID 33212167]; arsenite(3-) [PMID 32406909]; atrazine [PMID 22378314]; bisphenol A [PMID 34186270]; bisphenol F [PMID 34186270]; bortezomib; butane-2,3-dione [PMID 34031698]; cannabidiol [PMID 34122009]; chloropicrin [PMID 26352163]; clozapine [PMID 34122009]; doxorubicin [PMID 29803840]; heparin [PMID 26476401]; isotretinoin [PMID 20436886]; ivermectin [PMID 32959892]; ozone [PMID 23033980]; polycyclic arene [PMID 22579512].
PSMB5 is affected by ribonucleotide; sibutramine [PMID 27838152]; sodium arsenite [PMID 29319823, 29361514, 32301004, 34032870]; stattic [PMID 24627483].
PSMB5 is in a complex with G3BP1.